MNXR194596: reaction in the MetaNetX namespace

Reaction: GDP + an alpha-mannosylinositol-1-phosphoceramide + H(+) = GDP-alpha-D-mannose + an inositol-1-phosphoceramide
Mass and charge balanced.

The same reaction in each source database:
- Rhea 66308: an inositol-1-phosphoceramide + GDP-alpha-D-mannose = an alpha-mannosylinositol-1-phosphoceramide + GDP + H(+)
